Regulation of hepatic lipogenesis by the UDCA-AMPK-SMILE signaling pathway
Ursodeoxycholic Acid Inhibits Liver X Receptor α-mediated Hepatic Lipogenesis via Induction of the Nuclear Corepressor SMILE. Ji-Min Lee, et al. J Biol Chem. 2014 Jan 10;289(2):1079-1091. PMC3887176, F8

Schematic diagram of the regulation of hepatic lipogenesis by the UDCA-AMPK-SMILE signaling pathway. UDCA activates AMPK, which leads to the induction of SMILE gene expression. LXRα-mediated lipogenic gene expression is subsequently repressed by the UDCA-AMPK-SMILE pathway through inhibition of LXRα transcriptional activity.

Text mining of the figure suggests these Homo sapiens genes: PRKAA1, PRKAA2, PRKAB1, PRKAB2, PRKAG1, PRKAG2, PRKAG3, CREBZF, TMTC3, NR1H3
